OR4F21 (olfactory receptor, family 4, subfamily F, member 21)
Signalling relations curated in SPIKE. Organism: Homo sapiens.

- Member of: Olfactory receptors-F4 (family)